Reaction: (R)-S-Mandeloylglutathione + H2O = (R)-mandelate + glutathione
Not balanced or not checked.
Compounds:
- (R)-S-Mandeloylglutathione (MNXM163996; sabiorkM:25322)
- H2O (WATER; mnx:WATER), H2O, charge 0, SMILES [H]O[H]
- (R)-mandelate (MNXM1698; chebi:32382), C8H7O3, charge -1, SMILES O=C([O-])[C@H](O)C1=CC=CC=C1
- glutathione (MNXM490899; chebi:57925), C10H16N3O6S, charge -1, SMILES [NH3+][C@@H](CCC(=O)N[C@@H](CS)C(=O)NCC(=O)[O-])C(=O)[O-]

The same reaction in each source database:
- SABIO-RK: H2O + (R)-S-Mandeloylglutathione = Reduced glutathione + (R)-Mandelate

Names: hydroxyacylglutathione hydrolase
EC numbers: 3.1.2.6 (hydroxyacylglutathione hydrolase)
Source identifiers: SABIO-RK 10425
MetaNetX MNXR129706
